TP53INP1 (tumor protein p53 inducible nuclear protein 1)
Signalling relations curated in SPIKE. Organism: Homo sapiens.

Upstream: E2F1 activates (+) TP53INP1 by transcription regulation [Hershko 2005, PMID 15706352]
Upstream: TP73 activates (+) TP53INP1 by transcription regulation [Tomasini 2005, PMID 16044147]
Upstream: MIR155HG inhibits (-) TP53INP1 [Gironella 2007, PMID 17911264]
Upstream: TP53 activates (+) TP53INP1 by transcription regulation [Cano 2009, PMID 19118006] [Tomasini R 2002, PMID 12067065]
Interacts with: TP53 (IP) [PMID 16713569]